Kinetic measurements of one enzymatic reaction
Argemone platyceras: (RS)-norcoclaurine 6-O-methyltransferase (EC 2.1.1.128). Source: Partial Purification and Properties of S-Adenosylmethionine: (R), (S)-Norlaudanosoline-6-O-Methyltransferase from Argemone platyceras Cell Cultures (PMID 17405035).
  - forward direction; tissue cell culture; rate law Competitive product inhibition; pH 7.5, 35 °C; Ki(S-Adenosyl-L-homocysteine) 1e-05 M, concentration((R,S)-Norlaudanosoline) 0.0003 M, concentration(S-Adenosyl-L-methionine) 0.0001 M
Coptis japonica: (RS)-norcoclaurine 6-O-methyltransferase (EC 2.1.1.128), Q9LEL6. Source: Purification and characterization of S-adenosyl-L-methionine: norcoclaurine 6-O-methyltransferase from cultured Coptis japonica cells (PMID 7925429).
  - forward direction; tissue cell culture; rate law Ping Pong Bi Bi; pH 9, 30 °C; Km(S-Adenosyl-L-methionine) 0.00395 M, Km((R,S)-Norlaudanosoline) 0.00223 M, specific enz. activity 7.431e-06 katal g^-1
  - forward direction; tissue cell culture; rate law Inhibition; pH 9, 30 °C; concentration(S-Adenosyl-L-methionine) 0.001 M, Ki(S-Adenosyl-L-homocysteine) 0.0021 M, concentration((R,S)-Norlaudanosoline) 0.0025 M
  - forward direction; tissue cell culture; rate law Inhibition; pH 9, 30 °C; Ki(S-Adenosyl-L-homocysteine) 0.00018 M, concentration((R,S)-Norlaudanosoline) 0.0025 M, concentration(S-Adenosyl-L-methionine) 0.001 M

Reaction: S-Adenosyl-L-methionine + (R,S)-Norlaudanosoline <-> S-Adenosyl-L-homocysteine + 6-O-Methylnorlaudanosoline (SABIO-RK)